EC 2.3.1.23: 1-acylglycerophosphocholine O-acyltransferase (BRENDA) (part 7 of 8)
Reaction: acyl-CoA + 1-acyl-sn-glycero-3-phosphocholine = CoA + 1,2-diacyl-sn-glycero-3-phosphocholine

Subunits:
- 2 proteins of 54000 Da and 61000 Da after photoaffinity labeling; Helianthus annuus [Fraser 2000]
- one major protein of 21000 Da after purification of the enzyme from vesicles; Rattus norvegicus [Fyrst 1996]
- x * 43000, SDS-PAGE; Homo sapiens [Yang 2004]
- x * 43000, brain enzyme, SDS-PAGE; Bos taurus [Choy 1992, Deka 1986, Choy 1997]
- x * 56000, predicted; Homo sapiens [Jain 2009]
- x * 56100, calculated; Mus musculus [Hishikawa 2008]
- x * 57200, calculated; Homo sapiens [Cao 2008]
- x * 58900, calculated; Mus musculus [Hishikawa 2008]
- x * 59000, recombinant enzyme, SDS-PAGE; Mus musculus [Chen 2006]
- x * 60000, recombinant enzyme, SDS-PAGE; Mus musculus [Nakanishi 2006]
- x * 63000, recombinant enzyme, SDS-PAGE; Rattus norvegicus [Chen 2006]
- x * 64000, heart enzyme, SDS-PAGE; Bos taurus [Choy 1992, Sanjanwala 1988, Choy 1997]

Molecular weight:
- 225000 Da (gel filtration); Rattus norvegicus [Hasegawa-Sasaki 1980]
- 43000 Da (x * 43000, SDS-PAGE); Homo sapiens [Yang 2004]
- 43000 Da (x * 43000, brain enzyme, SDS-PAGE); Bos taurus [Choy 1992, Deka 1986, Choy 1997]
- 56000 Da (deduced from cDNA); Homo sapiens [Zhao 2008]
- 56000 Da (x * 56000, predicted); Homo sapiens [Jain 2009]
- 56100 Da (x * 56100, calculated); Mus musculus [Hishikawa 2008]
- 57200 Da (x * 57200, calculated); Homo sapiens [Cao 2008]
- 58900 Da (x * 58900, calculated); Mus musculus [Hishikawa 2008]
- 59000 Da (x * 59000, recombinant enzyme, SDS-PAGE); Mus musculus [Chen 2006]
- 60000 Da (x * 60000, recombinant enzyme, SDS-PAGE); Mus musculus [Nakanishi 2006]
- 63000 Da (x * 63000, recombinant enzyme, SDS-PAGE); Rattus norvegicus [Chen 2006]
- 64000 Da (x * 64000, heart enzyme, SDS-PAGE); Bos taurus [Choy 1992, Sanjanwala 1988, Choy 1997]

pH optimum:
- 6; Homo sapiens [Du 2019]
- 6.8 (assay at); Mus musculus, Homo sapiens [Akagi 2016]
- 7; Cavia porcellus, Bos taurus, Brassica napus [Choy 1992, Castagnet 1997, Furukawa-Stoffer 2003, Jackson 2008]
- 7 (1-acyl-sn-glycero-3-phosphocholine and 1-alkenyl-sn-glycero-3-phosphocholine acyltransferase activities); Cavia porcellus [Arthur 1987]
- 7 (assay at); Homo sapiens, Mus musculus, Rattus norvegicus [Fisher 2016]
- 7 (transfer of arachidonoyl-CoA is more rapid at a higher pH, liver enzyme); Rattus norvegicus [Choy 1992]
- 7 (transfer of oleoyl-CoA); Rattus norvegicus [Choy 1992, Van den Bosch 1967]
- 7-8; Cavia porcellus, Rattus norvegicus, Sus scrofa, Bos taurus, Oryctolagus cuniculus [Lands 1965, Choy 1992]
- 7-8 (Golgi-associated enzyme); Rattus norvegicus [Chambers 2004]
- 7-8 (value depends on acyl donor); Mammalia [Choy 1992]
- 7-9; Saccharomyces cerevisiae [Yamada 1977]
- 7.2 (assay at); Saccharomyces cerevisiae, Arabidopsis thaliana [Jasieniecka-Gazarkiewicz 2016]
- 7.2 (assay at, forward and reverse reaction); Linum usitatissimum [Pan 2015]
- 7.4 (assay at); Homo sapiens, Arabidopsis thaliana, Mus musculus [Kazachkov 2008, Ishibashi 2013, Taniguchi 2015, Moncada 2017, Kawana 2019]
- 7.4-10 (recombinant enzyme); Mus musculus [Nakanishi 2006]
- 7.5 (assay at); Homo sapiens [Zhao 2008]
- 8; Rattus norvegicus [Hasegawa-Sasaki 1980]
- 9; Camelina sativa [Klinska 2019]

pH range:
- 5-10 (approx. half-maximal activity at pH 5.0 and 10.0); Cavia porcellus [Arthur 1987]
- 5.5-8.5 (approx. half-maximal activity at pH 5.5 and 8.5); Rattus norvegicus [Van den Bosch 1967]
- 6-10 (pH 6.0: about 55% of maximal activity, pH 10.0: about 80% of maximal activity, Golgi-associated enzyme); Rattus norvegicus [Chambers 2004]
- 6-12 (activity range, 64% of maximal activity at pH 11.0, 34% at pH 12.0, and 10% at pH 6.0); Camelina sativa [Klinska 2019]
- 6-9 (almost no activity at pH 6.0 and pH 9.0); Bos taurus [Castagnet 1997]
- 6-9 (approx. half-maximal activity at pH 6.0 and 9.6); Rattus norvegicus [Hasegawa-Sasaki 1980]
- 6.5-8 (pH 6.5: about 80% of maximal activity, pH 8.0: about 70% of maximal activity); Brassica napus [Furukawa-Stoffer 2003]

Temperature optimum:
- assay carried out at room temperature; Homo sapiens [Zhao 2008]
- 20 °C (assay at); Oncorhynchus mykiss, Oryctolagus cuniculus [Livermore 1988, Arche 1987]
- 25 °C (assay at); Cavia porcellus, Mammalia, Rattus norvegicus, Bos taurus, Oryctolagus cuniculus [Choy 1992, Arthur 1987, Hasegawa-Sasaki 1980]
- 30 °C; Rattus norvegicus, Homo sapiens, Camelina sativa [Hasegawa-Sasaki 1980, Momchilova 1991, Du 2019, Klinska 2019]
- 30 °C (assay at); Rattus norvegicus, Homo sapiens, Mus musculus, Saccharomyces cerevisiae, Arabidopsis thaliana [Miki 1977, Kazachkov 2008, Fisher 2016, Jasieniecka-Gazarkiewicz 2016]
- 30 °C (assay at, forward and reverse reaction); Linum usitatissimum [Pan 2015]
- 35 °C; Brassica napus [Furukawa-Stoffer 2003]
- 37 °C; Rattus norvegicus, Bos taurus, Mus musculus [Yamashita 1981, Weltzien 1979, Wise 1980, Deka 1986, Sanjanwala 1988, Sanjanwala 1989, Holub 1980, Van den Bosch 1967, Holub 1979, Renooij 1981, Iritani 1984]
- 37 °C (assay at); Homo sapiens, Arabidopsis thaliana, Mus musculus [Ishibashi 2013, Taniguchi 2015, Moncada 2017, Kawana 2019, Akagi 2016]
- 39 °C (assay at); Mus musculus [Nakanishi 2006]
- 5 °C (assay at); Oncorhynchus mykiss [Livermore 1988]

Temperature range:
- 10-60 °C (activity range, about 30% of maximal activity at 10°C, very low activity at 60°C, high activity at 20-40°C); Camelina sativa [Klinska 2019]
- 20-50 °C (20°C: about 55% of maximal activity, 50°C: 65% of maximal activity); Brassica napus [Furukawa-Stoffer 2003]

Thermal stability:
- thermal stability of microsomal preparation; Oryctolagus cuniculus [Estrada 1984]
- 30 °C (microsomal fractions, LPCAT activity is reduced by approximately 38% after 60 min, and 16% after 15 min); Camelina sativa [Klinska 2019]
- 37 °C (oleoyl-CoA specific activity loses 50% of activity after 90 min, arachidonoyl-CoA specific activity loses 45% of activity after 90 min); Rattus norvegicus [Hasegawa-Sasaki 1980]
- 43 °C (half-life: 12 min); Rattus norvegicus [Yamashita 1975]
- 45 °C (10% loss of activity after 1 min); Rattus norvegicus [Hasegawa-Sasaki 1980]
- 48 °C (half-life: 1 min, oleoyl-CoA specific activity); Rattus norvegicus [Hasegawa-Sasaki 1980]
- 50 °C (50% loss of activity after 1 min); Rattus norvegicus [Hasegawa-Sasaki 1980]
- 52 °C (half-life: 1 min, arachidonoyl-CoA specific activity); Rattus norvegicus [Hasegawa-Sasaki 1980]
- 55 °C (70% loss of activity after 3 min, t1/2 about 2 min); Cavia porcellus [Arthur 1987]

Stability:
- glycerol, 50%, stabilizes; Rattus norvegicus [Hasegawa-Sasaki 1980]
- low ionic strength stabilizes during purification; Rattus norvegicus [Hasegawa-Sasaki 1980]

Storage:
- -20°C, at least 2 weeks; Bos taurus [Weltzien 1979]
- -20°C, liposome-bound enzyme, at least 10 h; Bos taurus [Deka 1986]
- -20°C, multiple freeze-thawing cycles, 6 weeks, 20% loss of activity; Rattus norvegicus [Hasegawa-Sasaki 1980]
- -20°C, partially purified enzyme, several months; Rattus norvegicus [Hasegawa-Sasaki 1980]
- -20°C, purified enzyme, at least 3 weeks; Rattus norvegicus [Hasegawa-Sasaki 1980]
- -20°C, soluble enzyme, less than 10 h; Bos taurus [Deka 1986]
- -60°C, 2 months; Oryctolagus cuniculus [Arche 1987]
- -70°C, several weeks, no loss of activity; Bos taurus [Choy 1997]

Cloning:
- expressed in COS-7 cell and SW-480 cell; Homo sapiens [Mansilla 2009]
- expressed in Escherichia coli; Mus musculus [Soupene 2008]
- expressed in Saccharomyces cerevisiae; Homo sapiens [Gijon 2008]
- expressed in Sf9 insect cell; Homo sapiens [Jain 2009]
- expressed in yeast; Homo sapiens [Kazachkov 2008]
- expression in A-431 cell and COS-7 cell; Homo sapiens [Moessinger 2011]
- expression in A-431 cell, COS-7 cell, and Hu-H7 cell; Homo sapiens [Moessinger 2011]
- expression in COS-7 cells and in Sf9 insect cells; Homo sapiens [Yang 2004]
- expression in Escherichia coli; Saccharomyces cerevisiae [Testet 2005]
- FLAG-tagged version expressed in CHO-K1 cell; Mus musculus [Hishikawa 2008]
- FLAG-tagged version expressed in COS-7 cell; Mus musculus [Cheng 2009]
- FLAG-tagged version expressed in HEK293T cell, expressed in Escherichia coli BL21 (DE3); Homo sapiens [Cao 2008]
- FLAG-tegged version expressed in CHO-K1 cell, expressed in HeLa cell; Homo sapiens [Harayama 2009]
- gene Agpat7, quantitative RT-PCR expression analysis, recombinant overexpression of FLAG-tagged mLPEAT2 in CHO cells; Mus musculus [Eto 2020]
- gene At1g78690, recombinant expression of His-tagged enzyme in Escherichia coli strain BLR(DE3)pLysS; Arabidopsis thaliana [Moncada 2017]
- gene AtLPCAT2, recombinant overexpression in Saccharomyces cerevisiae haploid ALE1-knockout strain (BY4742, Matalpa, his3DELTA1, leu2DELTA0, lys2DELTA0, ura3DELTA0, YOR175c::kanMX4); Arabidopsis thaliana [Jasieniecka-Gazarkiewicz 2016]
- gene LCLAT1, recombinant expression in HEK-293 cells; Mus musculus [Kawana 2019]
- gene LPCAT1, functional recombinant expression in HEK-293 cells; Mus musculus, Homo sapiens [Kawana 2019]
- gene LPCAT1, recombinant expression of FLAG- and HA-tagged full-length and truncated enzyme in HEK-293 cell microsomes, recombinant coexpression of His-tagged or GST-tagged enzyme with His-tagged StarD10 protein in Escherichia coli; Mus musculus [Lin 2015]
- gene LPCAT3, hepatic lysophosphatidylcholine acyltransferase 3 is encoded by a target gene regulated by peroxisome proliferator-activated receptor delta; Homo sapiens, Mus musculus [Singh 2017]
- gene LPCAT3, quantitative real-time RT-PCR enzyme expression analysis; Homo sapiens [Taniguchi 2015]
- gene LPCAT3, real-time PCR enzyme expression analysis; Homo sapiens [Ishibashi 2013]
- gene LPCAT3, recombinant expression in HEK-293 cells; Mus musculus [Kawana 2019]
- gene LPCAT3, recombinant expression of C-terminally Twin-Strep-tagged enzyme in Spodoptera frugiperda Sf9 cells; Homo sapiens [Du 2019]
- gene prdx6, functional recombinant enzyme expression in mouse pulmonary microvascular endothelial cells via infection with a lentiviral vector construct; Mus musculus [Fisher 2016]
- gene prdx6, recombinant enzyme expression; Homo sapiens, Rattus norvegicus [Fisher 2016]
- His-tagged version expressed in Saccharomyces cerevisiae; Drosophila melanogaster [Steinhauer 2009]
- LPCAT, DNA and amino acid sequence determination and analysis, functional expression in COS-7 cells and HEK-293 cells; Mus musculus, Rattus norvegicus [Chen 2006]
- LPCAT1, DNA and amino acid sequence determination and analysis; Rattus norvegicus [Nakanishi 2006]
- LPCAT1, DNA and amino acid sequence determination and analysis, quantitative expression analysis, expression of FLAG-tagged enzyme in CHO-K1 cells, subcellular distribution pattern analysis shows enzyme expression mainly in the endoplasmic reticulum-Golgi, but also in mitochondria, and lysosome of the transfected cells; Mus musculus [Nakanishi 2006]
- LPCAT1, quantitative real-time PCR expression analysis; Mus musculus, Homo sapiens [Akagi 2016]
- two genes LPCAT, LPCAT1 and LPCAT2, containing eight exons and seven introns, respectively, DNA and amino acid seqquence determination and analysis, co-expression of flax genes LPCAT1 and diacylglycerol acyltransferase DGAT1-1 in the yeast quintuple mutant strain H1246 DELTAale1 significantly increasing 18-carbon polyunsaturated fatty acids in triacylglycerol with a concomitant decrease of 18-carbon polyunsaturated fatty acids in phospholipid. The specific activity of flax LPCAT1-catalyzed forward reaction is about 1000 times higher than that of flax DGAT1-catalyzed reaction when the expressed recombinant enzymes are assessed in yeast microsomes under in vitro enzyme assays; Linum usitatissimum [Pan 2015]

Purification:
- Cibacron blue agarose, DEAE cellulose, Matrex green A, 1-acylglycerophosphoinositol O-acyltransferase; Bos taurus [Sanjanwala 1989]
- copurification of His-tagged or GST-tagged enzyme with His-tagged StarD10 protein from Escherichia coli by affinity chromatography; Mus musculus [Lin 2015]
- gel filtration in the presence of 7.25 M urea, trypsin treatment; Helianthus annuus [Fraser 2000]
- partial purification with palmitoyl-CoA-agarose affinity chromatography; Sus scrofa [Kerkhoff 1998]
- partially purified; Rattus norvegicus, Oryctolagus cuniculus, Homo sapiens [Yamashita 1981, Estrada 1985, Arche 1987, Miki 1977, Hasegawa-Sasaki 1980, Yamashita 1973, Gehring 1998]
- partially purified from vesicles; Rattus norvegicus [Fyrst 1996]
- reactive blue 2-agarose, DEAE-Cellulose, Matrex green A; Bos taurus [Sanjanwala 1988]
- recombinant enzyme hPrdx6 by anion exchange chromatography; Homo sapiens [Fisher 2016]
- recombinant enzyme rPrdx6 by anion exchange chromatography; Rattus norvegicus [Fisher 2016]
- recombinant Twin-Strep-tagged enzyme from Sf9 insect cells by membrane preparation, affinity chromatography, and gel filtration; Homo sapiens [Du 2019]
- solubilization and selective extraction with lysolecithin analogs at low concentration; Bos taurus [Weltzien 1979]
- solubilization with CHAPS; Allium ampeloprasum [Akermoum 2000]
- solubilized by detergent effect of substrates lysolecithin and oleoyl-CoA, ratio 1:1; Rattus norvegicus [Gavino 1982]
- solubilized with CHAPS; Bos taurus [Sanjanwala 1988, Sanjanwala 1989]
- solubilized with lysolecithin, reactive Blue-2-agarose, DEAE cellulose, Matrex Green A; Bos taurus [Deka 1986]
- solubilized with Triton X-100; Rattus norvegicus [Yamashita 1981, Yamashita 1975, Yamashita 1973]
- Spharose 6B, Mono Q, severe loss of activity is partially avoided by incorporation of 20% glycerol in the elution buffer; Bos taurus [Choy 1997]
- Ultrogel AcA 34; Rattus norvegicus [Hasegawa-Sasaki 1980]

Application:
- medicine (LPCAT3 may have potential as a therapeutic target for diseases, including atherosclerosis, non-alcoholic steatohepatitis, and carcinoma); Homo sapiens [Du 2019]
- pharmacology (the enzyme is a potential therapeutic targets for the regulation of immune and inflammatory disorders); Homo sapiens [Taniguchi 2015]

Names used:
- cf. EC 2.3.1.25; Mus musculus [Eto 2020]
- cf. EC 2.3.1.51 and 2.3.1.62; Mus musculus [Kawana 2019]
- cf. EC 2.3.1.62; Mus musculus, Homo sapiens [Kawana 2019]
- see also EC 2.3.1.121 and EC 2.3.1.51; Saccharomyces cerevisiae, Arabidopsis thaliana [Jasieniecka-Gazarkiewicz 2016]
- 1-acylglycerol-3-phosphate O-acyltransferase 8 (UniProt); Mus musculus [Kawana 2019]
- 1-acylglycerophosphocholine acyltransferase; Rattus norvegicus, Bos taurus, Mus musculus, Homo sapiens [Jackson 2008]
- 1-AGP acyltransferase 8 (UniProt); Mus musculus [Kawana 2019]
- 1-AGPAT 8 (UniProt); Mus musculus [Kawana 2019]
- 1-AGPAT7; Mus musculus [Soupene 2008]
- acetyl-CoA:1-O-alkyl-sn-glycero-3-phosphocholine acetyltransferase; Rattus norvegicus [Yamazaki 2013]
- acyl-CoA:glycerophosphocholine acyltransferase; Carthamus tinctorius [Lager 2015]
- acyl-CoA:lysocardiolipin acyltransferase 1; Mus musculus [Kawana 2019]
- acyl-CoA:lysophosphatidylcholine acyltransferase; Brassica napus, Mus musculus, Linum usitatissimum, Camelina sativa [Furukawa-Stoffer 2003, Soupene 2008, Pan 2015, Klinska 2019]
- acyl-CoA:lysophosphatidylethanolamine acyltransferase 2; Homo sapiens [Cao 2008]
- acyl-CoA:lysophospholipid acyltransferase; Homo sapiens [Cao 2008]
- AGPAT7; Homo sapiens, Mus musculus [Cao 2008, Eto 2020]
- AGPAT8; Mus musculus [Kawana 2019]
- Alcat1; Mus musculus [Kawana 2019]
- ALE1; Saccharomyces cerevisiae [Jasieniecka-Gazarkiewicz 2016]
- At1g78690; Arabidopsis thaliana [Moncada 2017]
- AtLPLAT2; Arabidopsis thaliana [Jasieniecka-Gazarkiewicz 2016]
- AYTL1; Mus musculus [Soupene 2008]
- AYTL2; Mus musculus [Soupene 2008]
- AYTL3; Homo sapiens, Mus musculus [Cao 2008, Soupene 2008]
- CF3; Homo sapiens [Matsuda 2008]
- CG18445; Drosophila melanogaster [Steinhauer 2009]
- CsLPCAT; Camelina sativa [Klinska 2019]
- GPCAT; Carthamus tinctorius [Lager 2015]
- hPrdx6; Homo sapiens [Fisher 2016]
- Lclat1; Mus musculus [Kawana 2019]
- LPAT; Rattus norvegicus, Homo sapiens [Chambers 2004, Drecktrah 2003, Chambers 2005]
- LPC acyltransferase; Mus musculus, Homo sapiens [Kawana 2019]
- LPCAT; Homo sapiens, Brassica napus, Mus musculus, Rattus norvegicus, Bos taurus, Linum usitatissimum, Camelina sativa [Neville 2005, Jackson 2004, Furukawa-Stoffer 2003, Chen 2006, Jackson 2008, Pan 2015, Fisher 2016, Klinska 2019]
- LPCAT1; Mus musculus, Rattus norvegicus, Homo sapiens, Linum usitatissimum [Nakanishi 2006, Shindou 2009, Harayama 2009, Mansilla 2009, Zou 2011, Pan 2015, Lin 2015, Kawana 2019, Kita 2019, Akagi 2016, Beilstein 2017]
- LPCAT2; Mus musculus, Homo sapiens, Linum usitatissimum, Arabidopsis thaliana [Shindou 2009, Morimoto 2010, Pan 2015, Kita 2019, Jasieniecka-Gazarkiewicz 2016]
- LPCAT3; Homo sapiens, Mus musculus [Zhao 2008, Kazachkov 2008, Gijon 2008, Shindou 2009, Jain 2009, Ishibashi 2013, Taniguchi 2015, Kawana 2019, Kita 2019, Du 2019, Singh 2017]
- LPCAT4; Homo sapiens, Mus musculus [Shindou 2009, Soupene 2008, Shindou 2017]
- LPEAT2; Homo sapiens, Mus musculus [Cao 2008, Eto 2020]
- LPG acyltransferase; Mus musculus [Kawana 2019]
- LPGAT; Mus musculus [Kawana 2019]
- LPGAT1; Homo sapiens [Yang 2004]
- LPLAT; Mus musculus, Homo sapiens, Saccharomyces cerevisiae, Arabidopsis thaliana [Kawana 2019, Kita 2019, Jasieniecka-Gazarkiewicz 2016]
- LPLAT5; Homo sapiens [Du 2019]
- lung-type acyl-CoA:lysophosphatidylcholine acyltransferase 1; Mus musculus, Rattus norvegicus [Nakanishi 2006]
- LYCAT; Mus musculus [Kawana 2019]
- lyso-PAF acetyltransferase; Rattus norvegicus, Mus musculus [Yamazaki 2013, Kita 2019]
- lyso-PC acyltransferase; Saccharomyces cerevisiae [Testet 2005]
- lyso-PC acyltransferase 1; Mus musculus [Lin 2015]
- lyso-phosphatidylcholine acyltransferase 1; Mus musculus [Cheng 2009]
- lysoPC acyltransferase; Mus musculus, Rattus norvegicus [Chen 2006]
- lysophosphatidylcholine acyl transferase; Homo sapiens, Mus musculus, Rattus norvegicus [Fisher 2016]
- lysophosphatidylcholine acyltransferase; Saccharomyces cerevisiae, Brassica napus, Rattus norvegicus, Mus musculus, Homo sapiens, Linum usitatissimum [Testet 2005, Furukawa-Stoffer 2003, Drecktrah 2003, Chen 2006, Zhao 2008, Kazachkov 2008, Pan 2015]
- lysophosphatidylcholine acyltransferase 1; Homo sapiens, Mus musculus [Harayama 2009, Mansilla 2009, Lin 2015, Akagi 2016, Beilstein 2017]
- lysophosphatidylcholine acyltransferase 3; Homo sapiens, Mus musculus [Perez-Chacon 2010, Jain 2009, Hishikawa 2008, Ishibashi 2013, Taniguchi 2015, Du 2019, Singh 2017]
- lysophosphatidylcholine acyltransferase 4; Mus musculus [Hishikawa 2008, Shindou 2017]
- lysophosphatidylethanolamine acyltransferase 2; Mus musculus [Eto 2020]
- lysophosphocholine acyltransferase 1; Mus musculus, Homo sapiens [Shindou 2009]
- lysophosphocholine acyltransferase 2; Mus musculus, Homo sapiens [Shindou 2009]
- lysophosphocholine acyltransferase 3; Homo sapiens, Mus musculus [Shindou 2009]

References:
[Yamada 1977] Yamada, K.; Okuyama, H.; Endo, Y.; Ikezawa, H. Acyltransferase systems involved in phospholipid metabolism in Saccharomyces cerevisiae (1977), Arch. Biochem. Biophys., 183, 281-289.
[Yamashita 1981] Yamashita, S.; Hosaka, K.; Miki, Y.; Numa, S. Glycerolipid acyltransferases from rat liver: 1-acylglycerophosphate acyltransferase, 1-acylglycerophosphorylcholine acyltransferase, and diacylglycerol acyltransferase (1981), Methods Enzymol., 71, 528-536.
[Livermore 1988] Livermore, R.C.; Hazel, J.R. Properties of microsomal acyl-CoA:lysophosphatidylcholine acyltransferase from liver of thermally acclimated rainbow trout, Salmo gairdneri (1988), J. Comp. Physiol. B, 158, 363-368.
[Estrada 1985] Estrada, P.; Acebal, C.; Arche, R. Substrate selectivity of acyl-CoA:lysolecithin acyltransferase from rabbit lung (1985), Mol. Cell. Biochem., 69, 49-54.
[Estrada 1984] Estrada, P.; Acebal, C.; Bauluz, C.; Casals, C.; Arche, R. Influence of temperature on stability and activity of lysolecithin acyltransferase and acyl-CoA hydrolase from rabbit lung (1984), Biochem. Int., 8, 339-346.
[Gavino 1982] Gavino, V.C.; Deamer, D.W. Purification of acyl CoA:1-acyl-sn-glycero-3-phosphorylcholine acyltransferase (1982), J. Bioenerg. Biomembr., 14, 513-526.
[Lands 1965] Lands, W.E.M.; Hart, P. Metabolism of glycerolipids. VI. Specificities of acyl-CoA: phospholipid acyltransferases (1965), J. Biol. Chem., 240, 1905-1911.
[Weltzien 1979] Weltzien, H.U.; Richter, G.; Ferber, E. Detergent properties of water-soluble choline phosphatides. Selective solubilization of acyl-CoA:lysolecithin acyltransferase from thymocyte plasma membranes (1979), J. Biol. Chem., 254, 3652-3657.
[Wise 1980] Wise, R.W.; Sun, G.Y.; MacQuarrie, R. The kinetic properties of oleoyl-CoA:1-acyl-sn-glycero-3-phosphocholine O-acyltransferase from mouse-brain microsomes (1980), Eur. J. Biochem., 109, 201-206.
[Choy 1992] Choy, P.C.; Tardi, P.G.; Mukherjee, J.J. Lysophosphatidylcholine acyltransferase (1992), Methods Enzymol., 209, 80-86.
[Arche 1987] Arche, R.; Estrada, P.; Acebal, C. The kinetic mechanism of acyl-CoA:lysolecithin acyltransferase from rabbit lung (1987), Arch. Biochem. Biophys., 257, 131-139.
[Deka 1986] Deka, N.; Sun, G.Y.; MacQuarrie, R. Purification and properties of acyl-CoA:1-acyl-sn-glycero-3-phosphocholine-O-acyltransferase from bovine brain microsomes (1986), Arch. Biochem. Biophys., 246, 554-563.
[Sanjanwala 1988] Sanjanwala, M.; Sun, G.Y.; Cutrera, M.A.; MacQuarrie, R. Acylation of lysophosphatidylcholine in bovine heart muscle microsomes: purification and kinetic properties of acyl-CoA: 1-acyl-sn-glycero-3-phosphocholine O-acyltransferase (1988), Arch. Biochem. Biophys., 265, 476-483.
[Sanjanwala 1989] Sanjanwala, M.; Sun, G.Y.; MacQuarrie, R. Purification and kinetic properties of lysophosphatidylinositol acyltransferase from bovine heart muscle microsomes and comparison with lysophosphatidylcholine acyltransferase (1989), Arch. Biochem. Biophys., 271, 407-413.
[Arthur 1987] Arthur, G.; Page, L.L.; Zaborniak, C.L.; Choy, P.C. The acylation of lysophosphoradylglycerocholines in guinea-pig heart mitochondria (1987), Biochem. J., 242, 171-175.
[Holub 1980] Holub, B.J.; Piekarski, J.; Possmayer, F. Relative suitability of 1-palmitoyl and 1-stearoyl homologues of 1-acyl-sn-glycerylphosphorylcholine and different acyl donors for phosphatidylcholine synthesis via acyl-CoA:1-acyl-sn-glycero-3-phosphorylcholine acyltransferase in rat lung microsomes (1980), Can. J. Biochem., 58, 434-439.
[Van den Bosch 1967] Van den Bosch, H.; Van Golde, L.M.G.; Eibl, H.; Van Deenen, L.L.M. The acylation of 1-acylglycero-3-phosphorylcholines by rat-liver microsomes (1967), Biochim. Biophys. Acta, 144, 613-623.
[Yamashita 1975] Yamashita, S.; Nakaya, N.; Miki, Y.; Numa, S. Separation of 1-acylglycerolphosphate acyltransferase and 1-acylglycerolphosphorylcholine acyltransferase of rat liver microsomes (1975), Proc. Natl. Acad. Sci. USA, 72, 600-603.
[Miki 1977] Miki, Y.; Hosaka, K.; Yamashita, S.; Handa, H.; Numa, S. Acyl-acceptor specificities of 1-acylglycerolphosphate acyltransferase and 1-acylglycerophosphorylcholine acyltransferase resolved from rat liver microsomes (1977), Eur. J. Biochem., 81, 433-441.
[Holub 1979] Holub, B.J.; Macnaughton, J.A.; Piekarski, J. Synthesis of 1-palmitoyl and 1-stearoyl phosphatidylcholines from mixtures of acyl acceptors via acyl-CoA:1-acyl-sn-glycero-3-phosphorylcholine acyltransferase in liver microsomes (1979), Biochim. Biophys. Acta, 572, 413-422.
[Hasegawa-Sasaki 1980] Hasegawa-Sasaki, H.; Ohno, K. Extraction and partial purification of acyl-CoA:1-acyl-sn-glycero-3-phosphocholine acyltransferase from rat liver microsomes (1980), Biochim. Biophys. Acta, 617, 205-217.
[Renooij 1981] Renooij, W.; Snyder, F. Transmembrane orientation of palmitoyl-CoA: lysophosphatidylcholine acyltransferase in microsomes isolated from an alveolar type II cell adenoma and rat liver (1981), Biochim. Biophys. Acta, 666, 468-474.
[Iritani 1984] Iritani, N.; Ikeda, Y.; Kajitani, H. Selectivities of 1-acylglycerophosphorylcholine acyltransferase and acyl-CoA synthetase for n-3 polyunsaturated fatty acids in platelets and liver microsomes (1984), Biochim. Biophys. Acta, 793, 416-422.
[Momchilova 1991] Momchilova, A.B.; Markovska, T.T.; Koshlukova, S.E.; Koumanov, K.S.; Pankov, R.G. Phospholipid modifications influence acyl-CoA:1-acyl-glycero-3-phosphocholine O-acyltransferase in rat liver plasma membranes (1991), Biochem. Cell Biol., 69, 643-648.
[Yamashita 1973] Yamashita, S.; Hosaka, K.; Numa, S. Acyl-donor specificities of partially purified 1-acylglycerophosphate acyltransferase, 2-acylglycerophosphate acyltransferase and 1-acylglycerophosphorylcholine acyltransferase from rat-liver microsomes (1973), Eur. J. Biochem., 38, 25-31.
[Fyrst 1996] Fyrst, H.; Pham, D.V.; Lubin, B.H.; Kuypers, F.A. Formation of vesicles by the action of acyl-CoA:1-acyllsophosphatidylcholine acyltransferase from rat liver microsomes: optimal solubilization conditions and analysis of lipid composition and enzyme activity (1996), Biochemistry, 35, 2644-2650.
[Choy 1997] Choy, P.C.; Skrzypczak, M.; Lee, D.; Jay, F.T. Acyl-GPC and alkenyl/alkyl-GPC:acyl-CoA acyltransferases (1997), Biochim. Biophys. Acta, 1348, 124-133.
[Castagnet 1997] Castagnet, P.I.; Giusto, N.M. Acyl-CoA:lysophosphatidylcholine acyltransferase activity in bovine retina rod outer segments (1997), Arch. Biochem. Biophys., 340, 124-134.
[Gehring 1998] Gehring, L.; Haase, D.; Habben, K.; Kerkhoff, C.; Meyer, H.H.; Kaever, V. Synthesis of an unsaturated fatty acid analog (18-(4'-azido-2'-hydroxybenzoylamino)-oleic acid) and its interaction with lysophosphatidylcholine: acyl-CoA-O-acyltransferase (1998), J. Lipid Res., 39, 1118-1126.
[Kerkhoff 1998] Kerkhoff, C.; Habben, K.; Gehring, L.; Resch, K.; Kaever, V. Substrate specificity of acyl-CoA:lysophospholipid acyltransferase (LAT) from pig spleen (1998), Arch. Biochem. Biophys., 351, 220-226.
[Akermoum 2000] Akermoum, M.; Testet, E.; Cassagne, C.; Bessoule, J.J. Solubilization of the plastidial lysophosphatidylcholine acyltransferase from Allium porrum leaves: towards plants devoid of eukaryotic plastid lipids? (2000), Biochem. Soc. Trans., 28, 713-715.
[Fraser 2000] Fraser, T.; Stobart, K. Partial purification and photoaffinity labelling of sunflower acyl-CoA:lysophosphatidylcholine acyltransferase (2000), Biochem. Soc. Trans., 28, 715-718.
[Chambers 2004] Chambers, K.; Brown, W.J. Characterization of a novel CI-976-sensitive lysophospholipid acyltransferase that is associated with the Golgi complex (2004), Biochem. Biophys. Res. Commun., 313, 681-686.
[Testet 2005] Testet, E.; Laroche-Traineau, J.; Noubhani, A.; Coulon, D.; Bunoust, O.; Camougrand, N.; Manon, S.; Lessire, R.; Bessoule, J.J. Ypr140wp, 'the yeast tafazzin', displays a mitochondrial lysophosphatidylcholine (lyso-PC) acyltransferase activity related to triacylglycerol and mitochondrial lipid synthesis (2005), Biochem. J., 387, 617-626.
[Neville 2005] Neville, N.T.; Parton, J.; Harwood, J.L.; Jackson, S.K. The activities of monocyte lysophosphatidylcholine acyltransferase and coenzyme A-independent transacylase are changed by the inflammatory cytokines tumor necrosis factor alpha and interferon gamma (2005), Biochim. Biophys. Acta, 1733, 232-238.
[Jackson 2004] Jackson, S.K.; Parton, J. Lysophospholipid acyltransferases in monocyte inflammatory responses and sepsis (2004), Immunobiology, 209, 31-38.
[Yang 2004] Yang, Y.; Cao, J.; Shi, Y. Identification and characterization of a gene encoding human LPGAT1, an endoplasmic reticulum-associated lysophosphatidylglycerol acyltransferase (2004), J. Biol. Chem., 279, 55866-55874.
[Furukawa-Stoffer 2003] Furukawa-Stoffer, T.L.; Boyle, R.M.; Thomson, A.L.; Sarna, M.A.; Weselake, R.J. Properties of lysophosphatidylcholine acyltransferase from Brassica napus cultures (2003), Lipids, 38, 651-656.
[Drecktrah 2003] Drecktrah, D.; Chambers, K.; Racoosin, E.L.; Cluett, E.B.; Gucwa, A.; Jackson, B.; Brown, W.J. Inhibition of a Golgi complex lysophospholipid acyltransferase induces membrane tubule formation and retrograde trafficking (2003), Mol. Biol. Cell, 14, 3459-3469.
[Nakanishi 2006] Nakanishi, H.; Shindou, H.; Hishikawa, D.; Harayama, T.; Ogasawara, R.; Suwabe, A.; Taguchi, R.; Shimizu, T. Cloning and characterization of mouse lung-type acyl-CoA:lysophosphatidylcholine acyltransferase 1 (LPCAT1). Expression in alveolar type II cells and possible involvement in surfactant production (2006), J. Biol. Chem., 281, 20140-20147.
[Chambers 2005] Chambers, K.; Judson, B.; Brown, W.J. A unique lysophospholipid acyltransferase (LPAT) antagonist, CI-976, affects secretory and endocytic membrane trafficking pathways (2005), J. Cell Sci., 118, 3061-3071.
[Chen 2006] Chen, X.; Hyatt, B.A.; Mucenski, M.L.; Mason, R.J.; Shannon, J.M. Identification and characterization of a lysophosphatidylcholine acyltransferase in alveolar type II cells (2006), Proc. Natl. Acad. Sci. USA, 103, 11724-11729.
[Zhao 2008] Zhao, Y.; Chen, Y.Q.; Bonacci, T.M.; Bredt, D.S.; Li, S.; Bensch, W.R.; Moller, D.E.; Kowala, M.; Konrad, R.J.; Cao, G. Identification and characterization of a major liver lysophosphatidylcholine acyltransferase (2008), J. Biol. Chem., 283, 8258-8265.
[Kazachkov 2008] Kazachkov, M.; Chen, Q.; Wang, L.; Zou, J. Substrate preferences of a lysophosphatidylcholine acyltransferase highlight its role in phospholipid remodeling (2008), Lipids, 43, 895-902.
[Cheng 2009] Cheng, L.; Han, X.; Shi, Y. A regulatory role of LPCAT1 in the synthesis of inflammatory lipids, PAF and LPC, in the retina of diabetic mice (2009), Am. J. Physiol. Endocrinol. Metab., 297, E1276-E1282.
[Matsuda 2008] Matsuda, S.; Inoue, T.; Lee, H.C.; Kono, N.; Tanaka, F.; Gengyo-Ando, K.; Mitani, S.; Arai, H. Member of the membrane-bound O-acyltransferase (MBOAT) family encodes a lysophospholipid acyltransferase with broad substrate specificity (2008), Genes Cells, 13, 879-888.
[Cao 2008] Cao, J.; Shan, D.; Revett, T.; Li, D.; Wu, L.; Liu, W.; Tobin, J.F.; Gimeno, R.E. Molecular identification of a novel mammalian brain isoform of acyl-CoA:lysophospholipid acyltransferase with prominent ethanolamine lysophospholipid acylating activity, LPEAT2 (2008), J. Biol. Chem., 283, 19049-19057.
[Gijon 2008] Gijon, M.A.; Riekhof, W.R.; Zarini, S.; Murphy, R.C.; Voelker, D.R. Lysophospholipid acyltransferases and arachidonate recycling in human neutrophils (2008), J. Biol. Chem., 283, 30235-30245.
[Shindou 2009] Shindou, H.; Shimizu, T. Acyl-CoA:lysophospholipid acyltransferases (2009), J. Biol. Chem., 284, 1-5.
[Perez-Chacon 2010] Perez-Chacon, G.; Astudillo, A.M.; Ruiperez, V.; Balboa, M.A.; Balsinde, J. Signaling role for lysophosphatidylcholine acyltransferase 3 in receptor-regulated arachidonic acid reacylation reactions in human monocytes (2010), J. Immunol., 184, 1071-1078.
[Jain 2009] Jain, S.; Zhang, X.; Khandelwal, P.J.; Saunders, A.J.; Cummings, B.S.; Oelkers, P. Characterization of human lysophospholipid acyltransferase 3 (2009), J. Lipid Res., 50, 1563-1570.
[Harayama 2009] Harayama, T.; Shindou, H.; Shimizu, T. Biosynthesis of phosphatidylcholine by human lysophosphatidylcholine acyltransferase 1 (2009), J. Lipid Res., 50, 1824-1831.
[Mansilla 2009] Mansilla, F.; da Costa, K.A.; Wang, S.; Kruh?ffer, M.; Lewin, T.M.; Orntoft, T.F.; Coleman, R.A.; Birkenkamp-Demtroeder, K. Lysophosphatidylcholine acyltransferase 1 (LPCAT1) overexpression in human colorectal cancer (2009), J. Mol. Med., 87, 85-97.
[Steinhauer 2009] Steinhauer, J.; Gijon, M.A.; Riekhof, W.R.; Voelker, D.R.; Murphy, R.C.; Treisman, J.E. Drosophila lysophospholipid acyltransferases are specifically required for germ cell development (2009), Mol. Biol. Cell, 20, 5224-5235.
[Jackson 2008] Jackson, S.K.; Abate, W.; Tonks, A.J. Lysophospholipid acyltransferases: novel potential regulators of the inflammatory response and target for new drug discovery (2008), Pharmacol. Ther., 119, 104-114.
[Hishikawa 2008] Hishikawa, D.; Shindou, H.; Kobayashi, S.; Nakanishi, H.; Taguchi, R.; Shimizu, T. Discovery of a lysophospholipid acyltransferase family essential for membrane asymmetry and diversity (2008), Proc. Natl. Acad. Sci. USA, 105, 2830-2835.
[Soupene 2008] Soupene, E.; Fyrst, H.; Kuypers, F. Mammalian acyl-CoA:lysophosphatidylcholine acyltransferase enzymes (2008), Proc. Natl. Acad. Sci. USA, 105, 88-93.
[Morimoto 2010] Morimoto, R.; Shindou, H.; Oda, Y.; Shimizu, T. Phosphorylation of lysophosphatidylcholine acyltransferase 2 at Ser34 enhances platelet-activating factor production in endotoxin-stimulated macrophages (2010), J. Biol. Chem., 285, 29857-29862.
[Moessinger 2011] Moessinger, C.; Kuerschner, L.; Spandl, J.; Shevchenko, A.; Thiele, C. Human lysophosphatidylcholine acyltransferases 1 and 2 are located in lipid droplets where they catalyze the formation of phosphatidylcholine (2011), J. Biol. Chem., 286, 21330-21339.
[Zou 2011] Zou, C.; Ellis, B.M.; Smith, R.M.; Chen, B.B.; Zhao, Y.; Mallampalli, R.K. Acyl-CoA:lysophosphatidylcholine acyltransferase I (Lpcat1) catalyzes histone protein O-palmitoylation to regulate mRNA synthesis (2011), J. Biol. Chem., 286, 28019-28025.
[Ishibashi 2013] Ishibashi, M.; Varin, A.; Filomenko, R.; Lopez, T.; Athias, A.; Gambert, P.; Blache, D.; Thomas, C.; Gautier, T.; Lagrost, L.; Masson, D. Liver X receptor regulates arachidonic acid distribution and eicosanoid release in human macrophages: a key role for lysophosphatidylcholine acyltransferase 3 (2013), Arterioscler. Thromb. Vasc. Biol., 33, 1171-1179.
[Yamazaki 2013] Yamazaki, Y.; Yasuda, K.; Matsuyama, T.; Ishihara, T.; Higa, R.; Sawairi, T.; Yamaguchi, M.; Egi, M.; Akai, S.; Miyase, T.; Ikari, A.; Miwa, M.; Sugatani, J. A Penicillium sp. F33 metabolite and its synthetic derivatives inhibit acetyl-CoA:1-O-alkyl-sn-glycero-3-phosphocholine acetyltransferase (a key enzyme in platelet-activating factor biosynthesis) and carrageenan-induced paw edema in mice (2013), Biochem. Pharmacol., 86, 632-644.
[Pan 2015] Pan, X.; Chen, G.; Kazachkov, M.; Greer, M.S.; Caldo, K.M.; Zou, J.; Weselake, R.J. In vivo and in vitro evidence for biochemical coupling of reactions catalyzed by lysophosphatidylcholine acyltransferase and diacylglycerol acyltransferase (2015), J. Biol. Chem., 290, 18068-18078.
[Lin 2015] Lin, S.; Ikegami, M.; Moon, C.; Naren, A.P.; Shannon, J.M. Lysophosphatidylcholine acyltransferase 1 (LPCAT1) specifically interacts with phospholipid transfer protein starD10 to facilitate surfactant phospholipid trafficking in alveolar type II cells (2015), J. Biol. Chem., 290, 18559-18574.
[Taniguchi 2015] Taniguchi, K.; Hikiji, H.; Okinaga, T.; Hashidate-Yoshida, T.; Shindou, H.; Ariyoshi, W.; Shimizu, T.; Tominaga, K.; Nishihara, T. Essential role of lysophosphatidylcholine acyltransferase 3 in the induction of macrophage polarization in PMA-treated U937 cells (2015), J. Cell. Biochem., 116, 2840-2848.
[Lager 2015] Lager, I.; Glab, B.; Eriksson, L.; Chen, G.; Banas, A.; Stymne, S. Novel reactions in acyl editing of phosphatidylcholine by lysophosphatidylcholine transacylase (LPCT) and acyl-CoA:glycerophosphocholine acyltransferase (GPCAT) activities in microsomal preparations of plant tissues (2015), Planta, 241, 347-358.
[Moncada 2017] Moncada, R.M.; Blackshear, K.J.; Garrett, T.A. The Arabidopsis thaliana lysophospholipid acyltransferase At1g78690p acylates lysocardiolipins (2017), Biochem. Biophys. Res. Commun., 493, 340-345 .
[Eto 2020] Eto, M.; Shindou, H.; Yamamoto, S.; Tamura-Nakano, M.; Shimizu, T. Lysophosphatidylethanolamine acyltransferase 2 (LPEAT2) incorporates DHA into phospholipids and has possible functions for fatty acid-induced cell death (2020), Biochem. Biophys. Res. Commun., 526, 246-252 .
[Kawana 2019] Kawana, H.; Kano, K.; Shindou, H.; Inoue, A.; Shimizu, T.; Aoki, J. An accurate and versatile method for determining the acyl group-introducing position of lysophospholipid acyltransferases (2019), Biochim. Biophys. Acta, 1864, 1053-1060 .
[Kita 2019] Kita, Y.; Shindou, H.; Shimizu, T. Cytosolic phospholipase A2 and lysophospholipid acyltransferases (2019), Biochim. Biophys. Acta, 1864, 838-845 .
[Akagi 2016] Akagi, S.; Kono, N.; Ariyama, H.; Shindou, H.; Shimizu, T.; Arai, H. Lysophosphatidylcholine acyltransferase 1 protects against cytotoxicity induced by polyunsaturated fatty acids (2016), FASEB J., 30, 2027-2039 .
[Du 2019] Du, X.; Hu, J.; Zhang, Q.; Liu, Q.; Xiang, X.; Dong, J.; Lou, B.; He, S.; Gu, X.; Cao, Y.; Li, Y.; Ding, T. A novel assay for measuring recombinant human lysophosphatidylcholine acyltransferase 3 activity (2019), FEBS open bio, 9, 1734-1743 .
[Beilstein 2017] Beilstein, F.; Lemasson, M.; Pene, V.; Rainteau, D.; Demignot, S.; Rosenberg, A.R. Lysophosphatidylcholine acyltransferase 1 is downregulated by hepatitis C virus impact on production of lipo-viro-particles (2017), Gut, 66, 2160-2169 .
[Singh 2017] Singh, A.B.; Liu, J. Identification of hepatic lysophosphatidylcholine acyltransferase 3 as a novel target gene regulated by peroxisome proliferator-activated receptor delta (2017), J. Biol. Chem., 292, 884-897 .
[Fisher 2016] Fisher, A.B.; Dodia, C.; Sorokina, E.M.; Li, H.; Zhou, S.; Raabe, T.; Feinstein, S.I. A novel lysophosphatidylcholine acyl transferase activity is expressed by peroxiredoxin 6 (2016), J. Lipid Res., 57, 587-596 .
[Jasieniecka-Gazarkiewicz 2016] Jasieniecka-Gazarkiewicz, K.; Demski, K.; Lager, I.; Stymne, S.; Banas, A. Possible role of different yeast and plant lysophospholipid acyl-CoA acyltransferases (LPLATs) in acyl remodelling of phospholipids (2016), Lipids, 51, 15-23 .
[Klinska 2019] Klinska, S.; Jasieniecka-Gazarkiewicz, K.; Banas, A. Acyl-CoA lysophosphatidylcholine acyltransferases (LPCATs) of Camelina sativa seeds biochemical properties and function (2019), Planta, 250, 1655-1670 .
[Shindou 2017] Shindou, H.; Shimizu, T.; Okinaga, T.; Seta, Y.; Tominaga, K.; Nishihara, T. Lysophosphatidylcholine acyltransferase 4 is involved in chondrogenic differentiation of ATDC5 cells (2017), Sci. Rep., 7, 16701 .